Caption: Recent discoveries of noncanonical functions of human ARSs and their underlying mechanisms. IFN-γ-induced release of EPRS from the MSC and assembly of the GAIT complex that mediates translational silencing of inflammation-related mRNAs. UV-triggered phosphorylation of MARS inhibits global translation and activates tumour suppressor MSC p18. SARS directs transcriptional repression of VEGFA during vertebrate vascular development. WARS mediates crosstalk between IFN-γ and p53 signalling pathway to activate p53. LARS acts as a leucine sensor in mTORC1 signalling to regulate cell size and autophagy. Laminin-stimulated membrane localization of KARS promotes cell migration. Human macrophages secret GARS to suppress tumour growth. See details in the text.
Paper: Aminoacyl-tRNA synthetases in medicine and disease. Peng Yao, et al. EMBO Mol Med. 2013 Mar;5(3):332-343. PMC3598075, F4
Pathway figure: Aminoacyl-tRNA synthetases in medicine and disease
